Genetic Susceptibility to Periodontal Disease in Down Syndrome: A Case-Control Study
Genetic Susceptibility to Periodontal Disease in Down Syndrome: A Case-Control Study. María Fernández, et al. Int J Mol Sci. 2021 Jun;22(12):6274. PMC8230717, F1

Long-term depression pathway.
